Organism: Petroselinum crispum (Parsley) (Petroselinum hortense)

Sub-pathway: pyruvate from D-glyceraldehyde 3-phosphate
Step 1 of 5: Glyceraldehyde-3-phosphate dehydrogenase, cytosolic, gene GAPC, UniProt P26519, EC 1.2.1.12
  D-glyceraldehyde 3-phosphate + phosphate + NAD(+) = (2R)-3-phospho-glyceroyl phosphate + NADH + H(+) [RHEA:10300]
  Location: Cytoplasm
  Function: Key enzyme in glycolysis that catalyzes the first step of the pathway by converting D-glyceraldehyde 3-phosphate (G3P) into 3-phospho-D-glyceroyl phosphate. Essential for the maintenance of cellular ATP levels and carbohydrate metabolism (By similarity).

Pathway: glycolysis (carbohydrate degradation) in Petroselinum crispum (Parsley) (Petroselinum hortense).
